KRAM_NECTARY_MLN/MMN_DN
Arabidopsis thaliana, PlantGSEA

Down -regulated genes displaying differential expression between mature and immature lateral nectaries-MLN/MMN. (Table S9 PubmedID:19604393)

Collection: Literature

Genes (210):
MT1C, ACA4, AT1G08800, PSK4, TIM10, AT2G33180, AT3G22210, AT5G39800, PAL1, AT5G43150, RGL1, AT2G19850, AT2G29340, HSP60-2, OVA1, AT1G75900, SIP2, NCED4, RHA2A, NFD6, AT3G04920, AT5G47190, NOL, OEP16-1, BXL1,
GA20OX2, AT3G28900, XTH4, AT1G20070, NACA2, AT1G57590, AT1G55260, AT1G77750, AT4G33700, AT3G53140, FPF1, NHL1, RBP31, GDCH, emb2394, AGAL1, AT4G38370, AT5G65360, ARGOS, AT1G64880, ACR4, GLN1.3, FMO GS-OX5, SAG20, GPX7,
AT4G09760, HTA13, AT1G12080, LUT1, AT3G18680, SCPL34, PSRP4, JAZ7, AT3G27360, EDA40, PDE312, AT4G11100, AT1G67720, CCL, FADA, RPL15, AT3G62860, mtHsc70-1, DECOY, PRL, AT3G25640, SIGE, TIM9, AT5G10390, EXPA6,
AT1G24600, AT2G02780, AT2G25530, AT2G18400, DI21, AT5G14940, AT3G22540, TPPJ, LEA7, AT5G16060, CYP71B31, AT3G05910, ARR6, FLN1, emb2726, AT4G35850, PnsL1, AT4G38810, AT3G09470, PHB6, ST2A, MYB115, PME3, AT5G41780, AT1G48280,
AR192, AT5G54970, GA2OX6, UGT73B3, AGP10, HFR1, PSRP2, PPa6, AT3G05640, AT5G65220, AT1G09200, SQE3, HTA6, PAL2, UVR8, RNR1, AT5G40080, AT4G18425, AT1G77060, AT1G16000, AT1G21440, AT5G52390, AT5G49555, WNK1, CER1,
AT1G48330, MAP1C, AT5G51950, RPL21C, XTH24, RCI2A, ERD10, AT1G31550, AT4G01310, RPL4, FSD3, CPN60A, AT1G63140, NDPK2, ATNTT2, RPL9, FLN2, NIA1, AT5G11650, AIR12, NTT1, PHB1, PCNA2, UPI, emb1211,
PPR336, AT2G19750, SIM, UGT73B2, TMK1, AT2G32650, HTA8, AT3G24190, COR47, ABCG1, BBX18, AT1G66100, GSTF7, HSP60, PTAC18, AT1G62900, AT2G43030, TGG1, MLP423, EMB3108, TSO2, HHP2, AT5G10400, AT5G22440, BAM1,
NRT1.7, ADK2, AT5G35970, ABCG18, AT4G30330, AT5G13520, AT1G67330, CPN60B, TGG2, WES1, UGT74D1, AT1G35190, AT3G16370, BR6OX2, GSTF6, HY2, AT3G18760, PSRP6, STR18, ERD14, SSR16, AT5G52280, EDS1, ELIP1, AT3G54730,
AT1G65920, AT5G51260, AT3G07700, AT5G05600, HPT1, AT4G02930, FdC1, ARR7, EXL2, MYB24
